Regulon: HutC regulon
Species: Sphingopyxis alaskensis RB2256
Database: RegPrecise 3
Biological process: Histidine utilization
Effector: cis-Urocanic acid
Regulator family: GntR/Others
Regulator locus tag: Sala_2408, Sala_1686
Regulog: HutC - Sphingomonadales
Regulator type: Transcription factor
Regulation mode: repressor
Size: 9 genes in 3 operons
Method: comparative genomics reconstruction; positions are relative to the first gene's start codon

Regulated operons:
- hutI-hutH-hutG-hutU. Site: ATTATGTCTAGACATAAT at -16 (score 6.1). Genes: hutI (Sala_1688): Imidazolonepropionase (EC 3.5.2.7); hutH (Sala_1689): Histidine ammonia-lyase (EC 4.3.1.3); hutG (Sala_1690): N-formylglutamate deformylase (EC 3.5.1.68); hutU (Sala_1691): Urocanate hydratase (EC 4.2.1.49).
- omp-Caul_2357-Caul_2357. Site: GACCTGTATATACATTTG at -61 (score 4.1). Genes: omp (Sala_2411): TonB-dependent receptor; Caul_2357 (Sala_2410): Optional hypothetical component of omp transporter; Caul_2357 (Sala_2409): Optional hypothetical component of omp transporter.
- hutF-hutC. Site: ATTATGTCTAGACATAAT at -31 (score 6.1). Genes: hutF (Sala_1687): Formiminoglutamic iminohydrolase (EC 3.5.3.13); hutC (Sala_1686): Histidine utilization repressor, GntR family.
